Caption: Mechanistic route of the wild-type and mutant type IDH1/2 reaction pathway
Paper: 2-Hydroxyglutarate in onco-pathway: a metabolic driver of proto-oncogene activation. Masthan Thamim, et al. Front Oncol. 2026 Apr 30;16(NA). PMC13171342, F1
Pathway figure: 2-Hydroxyglutarate in onco-pathway: a metabolic driver of proto-oncogene activation
